Reaction: S-Adenosyl-L-methionine + Heptacarboxyporphyrinogen III <-> S-Adenosyl-L-homocysteine + Methylated heptacarboxyporphyrinogen III (SABIO-RK)

Pseudomonas denitrificans: uroporphyrinogen-III C-methyltransferase (EC 2.1.1.107). Source: Purification and characterization of S-adenosyl-L-methionine: uroporphyrinogen III methyltransferase from Pseudomonas denitrificans (PMID 2546914).
  - Heptacarboxyporphyrinogen III + S-Adenosyl-L-methionine => S-Adenosyl-L-homocysteine + Methylated heptacarboxyporphyrinogen III; rate law Michaelis-Menten; recombinant; 30 °C; concentration(Heptacarboxyporphyrinogen III) 5e-07 to 5e-05 M, Km(Heptacarboxyporphyrinogen III) 4.2e-06 M, Vmax 3.806e-08 mol s^-1 g^-1, concentration(S-Adenosyl-L-methionine) 5e-05 M